Drug: Madder root
KEGG drug D09154
Also called: Rubia root

Properties
Source: Rubia cordifolia
Component: Alizarin, Rubierythric acid, Purpurin, Pseudopurpurin, Xanthopurpurin, Munjistin

Efficacy
Diuretic, Emmenagogue, Hemostatic

Classification
Risk category of Japanese OTC drugs > Second-class OTC drugs > Crude drugs > Madder root
Crude drugs > Dicot plants: asterids > Rubiaceae (madder family)

Comment
Rubiaceae (madder family) Rubia cordifolia root

Cross-references
PubChem: 96025834
